Stilbenes
Danio rerio, Comparative Toxicogenomics Database, MeSH D013267

Effects on cell and tissue processes:
- Stilbenes analog results in increased negative regulation of mitotic cell cycle, in Melanocytes (PMID 29042215)
- Stilbenes analog results in decreased pigment accumulation in tissues, in Melanocytes (PMID 29042215)
